# MEFV mutation
KEGG variant 4210v1, Homo sapiens
Type: Gain of function
Gene: MEFV  MEFV innate immunity regulator, pyrin

Variations:
- mutations; OmimVar: 608107

Networks:
- NLR signaling (nt06521)

Diseases:
- Familial Mediterranean fever (H00288)
- Acute febrile neutrophilic dermatosis (H02590)

References:
- Masumoto J et al. Molecular biology of autoinflammatory diseases. Inflamm Regen 41:33 (2021) PMID:34635190
- Aksentijevich I and McDermott MF. Lessons from characterization and treatment of the autoinflammatory syndromes. Curr Opin Rheumatol 29:187-194 (2017) PMID:27906774
